MNXR154173: reaction in the MetaNetX namespace

Reaction: Acetyl-adenylate (MNXM1092494) + diphosphate (MNXM11) = acetate (MNXM26) + ATP (MNXM3)
Not balanced or not checked.
Compounds:
- Acetyl-adenylate (MNXM1092494; biggM:aad)
- diphosphate (MNXM11; chebi:33019), HO7P2, charge -3, SMILES [H]OP(=O)([O-])OP(=O)([O-])[O-]
- acetate (MNXM26; chebi:30089), C2H3O2, charge -1, SMILES CC(=O)[O-]
- ATP (MNXM3; chebi:30616), C10H12N5O13P3, charge -4, SMILES NC1=NC=NC2=C1N=CN2[C@@H]1O[C@H](COP(=O)([O-])OP(=O)([O-])OP(=O)([O-])[O-])[C@@H](O)[C@H]1O

The same reaction in each source database:
- BiGG AADb: Diphosphate + Acetyl-adenylate = Acetate + ATP C10H12N5O13P3
